Pathway: myo-inositol biosynthesis
Organism: Homo sapiens (Human)

Class: Polyol metabolism

Sub-pathway: myo-inositol from D-glucose 6-phosphate
Step 1 of 2: Inositol-3-phosphate synthase 1, gene ISYNA1, UniProt Q9NPH2, EC 5.5.1.4
  D-glucose 6-phosphate = 1D-myo-inositol 3-phosphate [RHEA:10716] PMID:15024000, PMID:23902760
  Cofactors: NAD(+)
  Regulation: Inhibited by mood-stabilizing drugs such as valproate (VPA) and lithium.
  Location: Cytoplasm
Step 2 of 2: Inositol monophosphatase 1, gene IMPA1, UniProt P29218, EC 3.1.3.25, 3.1.3.94
  a myo-inositol phosphate + H2O => myo-inositol + phosphate [RHEA:24056] PMID:1377913, PMID:17068342, PMID:8068620, PMID:8718889, PMID:9462881
  1D-myo-inositol 1-phosphate + H2O => myo-inositol + phosphate [RHEA:27670] PMID:17068342, PMID:8718889, PMID:9462881
  1D-myo-inositol 2-phosphate + H2O => myo-inositol + phosphate [RHEA:44152] PMID:17068342
  1D-myo-inositol 3-phosphate + H2O => myo-inositol + phosphate [RHEA:30739] PMID:17068342, PMID:9462881
  1D-myo-inositol 4-phosphate + H2O => myo-inositol + phosphate [RHEA:30735] PMID:17068342
  1D-myo-inositol 5-phosphate + H2O => myo-inositol + phosphate [RHEA:44156] PMID:17068342
  1D-myo-inositol 6-phosphate + H2O => myo-inositol + phosphate [RHEA:44160] PMID:17068342
  scyllo-inositol 1-phosphate + H2O => scyllo-inositol + phosphate [RHEA:82131] PMID:17068342
  alpha-D-galactose 1-phosphate + H2O => D-galactose + phosphate [RHEA:29315] PMID:9462881
  alpha-D-glucose 1-phosphate + H2O => D-glucose + phosphate [RHEA:19933] PMID:17068342
  D-glucose 6-phosphate + H2O => D-glucose + phosphate [RHEA:16689] PMID:17068342, PMID:8718889
  beta-D-fructose 1-phosphate + H2O => D-fructose + phosphate [RHEA:35603] PMID:17068342
  glycerol 2-phosphate + H2O => glycerol + phosphate [RHEA:13105] PMID:17068342
  adenosine 2'-phosphate + H2O => adenosine + phosphate [RHEA:37343] PMID:17068342
  Cofactors: Mg(2+)
  Regulation: Activity with myo-inositol monophosphates and D-galactose 1-phosphate is inhibited by Li(+), Ca(2+) and Mn(2+), but also by Mg(2+) at concentrations above 3 mM.
  Location: Cytoplasm
Step 2 of 2: Inositol monophosphatase 2, gene IMPA2, UniProt O14732, EC 3.1.3.25
  a myo-inositol phosphate + H2O => myo-inositol + phosphate [RHEA:24056] PMID:17068342
  1D-myo-inositol 1-phosphate + H2O => myo-inositol + phosphate [RHEA:27670] PMID:17068342
  1D-myo-inositol 2-phosphate + H2O => myo-inositol + phosphate [RHEA:44152] PMID:17068342
  1D-myo-inositol 3-phosphate + H2O => myo-inositol + phosphate [RHEA:30739] PMID:17068342
  1D-myo-inositol 4-phosphate + H2O => myo-inositol + phosphate [RHEA:30735] PMID:17068342
  1D-myo-inositol 5-phosphate + H2O => myo-inositol + phosphate [RHEA:44156] PMID:17068342
  1D-myo-inositol 6-phosphate + H2O => myo-inositol + phosphate [RHEA:44160] PMID:17068342
  alpha-D-glucose 1-phosphate + H2O => D-glucose + phosphate [RHEA:19933] PMID:17068342
  glycerol 2-phosphate + H2O => glycerol + phosphate [RHEA:13105] PMID:17068342
  adenosine 2'-phosphate + H2O => adenosine + phosphate [RHEA:37343] PMID:17068342
  Cofactors: Mg(2+)
  Regulation: Inhibited by high Li(+) and restricted Mg(2+) concentrations.
  Location: Cytoplasm
  Function: Phosphatase that can use myo-inositol monophosphates, myo-inositol 1,4-diphosphate, scyllo-inositol-1,4-diphosphate, glucose-1-phosphate, beta-glycerophosphate and 2'-AMP as substrates in vitro (PubMed:17068342). It is likely that IMPA2 has an as yet unidentified in vivo substrate(s) (PubMed:17068342). Has been implicated as the pharmacological target for lithium (Li(+)) action in brain (PubMed:17068342).
